Pathway: N-acetylneuraminate degradation
Organism: Shigella sonnei (strain Ss046)

Class: Amino-sugar metabolism

Sub-pathway: D-fructose 6-phosphate from N-acetylneuraminate
Step 1 of 5: N-acetylneuraminate lyase, gene nanA (SSON_3366), UniProt Q3YX23, EC 4.1.3.3
  aceneuramate = aldehydo-N-acetyl-D-mannosamine + pyruvate [RHEA:23296]
  Location: Cytoplasm
  Function: Catalyzes the reversible aldol cleavage of N-acetylneuraminic acid (sialic acid; Neu5Ac) to form pyruvate and N-acetylmannosamine (ManNAc) via a Schiff base intermediate.
  Evidence for the pathway: by sequence model
Step 3 of 5: N-acetylmannosamine-6-phosphate 2-epimerase, gene nanE (SSON_3364), UniProt Q3YX25, EC 5.1.3.9
  an N-acyl-D-mannosamine 6-phosphate => an N-acyl-D-glucosamine 6-phosphate [RHEA:23932]
  aldehydo-N-acetyl-D-mannosamine 6-phosphate => N-acetyl-D-glucosamine 6-phosphate [RHEA:25257]
  Evidence for the pathway: by sequence model
Step 5 of 5: Glucosamine-6-phosphate deaminase, gene nagB (SSON_0632), UniProt Q3Z4C2, EC 3.5.99.6
  alpha-D-glucosamine 6-phosphate + H2O = beta-D-fructose 6-phosphate + NH4(+) [RHEA:12172]
  Regulation: Allosterically activated by N-acetylglucosamine 6-phosphate (GlcNAc6P).
  Evidence for the pathway: by sequence model
